androstan-17-ol
Rattus norvegicus, Comparative Toxicogenomics Database, MeSH C012740

Androstan-17-ol binds to protein:
- Ar (PMID 14565775)
